Caption: Mechanisms of glymphatic system function in rodents. (A) CSF in the SAS descends into the PVS along the pial artery. The PVS is flanked by a wall of astrocytic endfeet that form a cylindrical enclosure around the vascular system. CSF in the PVS is propelled by AQP4 channels on the astrocytic endfeet into the interstitium where (B) glymphatic clearance of metabolic waste occurs via either the convective bulk flow of CSF/ISF or diffusion from areas of high concentration to low (C) Proposed mechanisms of primary glymphatic efflux include the glymphatic hypothesis (left), in which CSF enters into the PVS of the vein and drains to the cervical lymphatics, and the IPAD (right), in which CSF is expelled from the parenchyma via transport along the basement membrane of smooth muscle cells within the arterial wall. (D) There are time-of-day differences in glymphatic function across the inactive and active phase in nocturnal rodents. During the inactive phase, AQP4 translocates to astrocyte endfeet to aid in the influx of CSF into the ISS. Astrocyte volume decreases during this time to increase extracellular space, which likely aids in increased solute clearance. Although CSF/ISF influx and glymphatic clearance are increased during the inactive phase, research performed in rats suggests that glymphatic drainage to the cervical lymph nodes may be highest during the active phase. During the active phase, astrocyte volume increases and CSF/ISF flow are reduced. (Abbreviations: AQP4, aquaporin 4; CSF, cerebrospinal fluid; IPAD, intramural periarterial drainage pathway; ISF, interstitial fluid; ISS, interstitial space; PVS, perivascular space. Schematic created with BioRender.)
Paper: Circadian influences on central nervous system barriers and the glymphatic system. Brittany D. Elliott, et al. Front Physiol. 2025;16(NA). PMC12230010, F4
Pathway figure: Glymphatic system function in rodents
